Arhgap33 (MGI:MGI:2673998)
GO-CAM causal activity model. Organism: Mus musculus.

Annotated activities:
- Arhgap33 has GTPase activator activity [direct assay: PMID 12773384]
- Arhgap33 has protein binding; input Cdc42 [physical interaction: PMID 12773384]
Other statements:
- Arhgap33 (located in cytoplasm) [direct assay: PMID 12773384]
- Arhgap33 (located in plasma membrane) [direct assay: PMID 12773384]